MNXR118644: 1,4-alpha-glucan branching enzyme

Reaction: a (1,6)-alpha-D-glucosyl-(1,4)-alpha-glucan = a (1->4)-alpha-D-glucan
Not balanced or not checked.
EC numbers: 2.4.1.18 (1,4-alpha-glucan branching enzyme)

The same reaction in each source database:
- MetaCyc RXN-14371: a (1->4)-alpha-D-glucan => a (1,6)-alpha-D-glucosyl-(1,4)-alpha-glucan
